hut
Bacillus subtilis 168, DBTBS 4.1

Genes; Synonyms; Direction; Genome position; function, COG ID and conserved groups, where given
hutP; hutP1; +; 4041483..4041938; hutP-BAC
hutH; +; 4042051..4043577; COG2986E; hutH-BAC
hutU; +; 4043574..4045232; COG2987E; hutU-BAC
hutI; +; 4045245..4046510; COG1228Q; hutI-BAC x1372-BAC
hutG; +; 4046503..4047462; COG0010E; x0909-STA
hutM; +; 4047538..4048965; COG0833E
Operon evidence: Northern blotting (8.0 kb transcript); 5' primer extension analysis of hutP, hutH, and hutU
Reference: Yoshida K, et al. (1995), Yoshida K, et al. (2000), Oda M, et al. (2004), Oda M, et al. (1988), Wray LV Jr & Fisher SH (1994), Oda M, et al. (2000)
Comments: The stem-loop downstream of hutP is part of a terminator/antiterminator structure mediated by HutP, leading to a 0.6 kb transcript.
Binding factor
Regulation; Location; Absolute position; Binding seq.(cis-element); Experimental evidence
AbrB; Positive; +199:+221; 4041649..4041671; CAATTGAAACCGCTTCCAAAAAG
Fisher SH, et al. (1994): FT
CcpA; Negative; +2:+15; 4041452..4041465; GTTAATAGTTATCA
Wray LV Jr, et al. (1994): SDM DP
CcpA; Negative; +203:+216; 4041653..4041666; TGAAACCGCTTCCA
Wray LV Jr, et al. (1994): SDM DP
CodY; Negative; -3:+23; 4041448..4041473; CTCAGTTAATAGTTATCAGAATTTTT
Fisher SH, et al. (1996): DB DP
SigA; Promoter; -46:+17; 4041405..4041467; AAAAAACCTTTTGACTTCTGCTGCTGAACCAATTAATATAATACTCAGTTAATAGTTATCAGA
Wray LV Jr, et al. (1994): PE
HutP; Positive; Between hutP and hutH; 4041959..4042010; CGATAGGGGGCTATGCGTGAAAACAGAAGTTCACAGCATAGCTCCTTTTTGT
Wray LV Jr, et al. (1994): RO SDM Oda M, et al. (2000): GS
Terminator sequence; Absolute position; Position from stop codon; Free energy [kcal/mol]
Downstream of
AAAAAGCACACCCCGCTCAGCATGGGATGTGCTTTATTTTTTATTCT >>>>>>>>> <<<<<<<<<
hutM
GATAGGGGGCTATGCGTGAAAACAGAAGTTCACAGCATAGCTCCTTTTTGTATGGGCGC >>>>>>>>>>>>>>> <<<<<<<<<<<<<<<<
hutP
